Organism: Saccharomyces cerevisiae (strain ATCC 204508 / S288c) (Baker's yeast)

Member: Thymidylate synthase, gene CDC21 (YOR074C), UniProt P06785, EC 2.1.1.45
  dUMP + (6R)-5,10-methylene-5,6,7,8-tetrahydrofolate = 7,8-dihydrofolate + dTMP [RHEA:12104] PMID:7028756
  Regulation: Inhibited by 5-fluoro-2'-deoxyuridine 5'-monophosphate (FdUMP).
  Location: Nucleus
Member: Thymidylate kinase, gene CDC8 (YJR057W), UniProt P00572, EC 2.7.4.9
  dTMP + ATP => dTDP + ADP [RHEA:13517] PMID:6088527
  Evidence for the pathway: curator inference (PMID:6088527)

Pathway: dTTP biosynthesis (pyrimidine metabolism) in Saccharomyces cerevisiae (strain ATCC 204508 / S288c) (Baker's yeast).
